Organism: Caulobacter sp. (strain K31)

Sub-pathway: L-histidine from 5-phospho-alpha-D-ribose 1-diphosphate
Step 2 of 9: Phosphoribosyl-ATP pyrophosphatase, gene hisE (Caul_5041), UniProt B0T797, EC 3.6.1.31
  1-(5-phospho-beta-D-ribosyl)-ATP + H2O = 1-(5-phospho-beta-D-ribosyl)-5'-AMP + diphosphate + H(+) [RHEA:22828]
  Location: Cytoplasm
  Evidence for the pathway: by sequence model
Step 3 of 9: Phosphoribosyl-AMP cyclohydrolase, gene hisI (Caul_0351), UniProt B0T5D0, EC 3.5.4.19
  1-(5-phospho-beta-D-ribosyl)-5'-AMP + H2O = 1-(5-phospho-beta-D-ribosyl)-5-[(5-phospho-beta-D-ribosylamino)methylideneamino]imidazole-4-carboxamide [RHEA:20049]
  Cofactors: Mg(2+), Zn(2+)
  Location: Cytoplasm
  Function: Catalyzes the hydrolysis of the adenine ring of phosphoribosyl-AMP.
  Evidence for the pathway: by sequence model
Step 4 of 9: 1-(5-phosphoribosyl)-5-[(5-phosphoribosylamino)methylideneamino] imidazole-4-carboxamide isomerase, gene hisA (Caul_5043), UniProt B0T799, EC 5.3.1.16
  1-(5-phospho-beta-D-ribosyl)-5-[(5-phospho-beta-D-ribosylamino)methylideneamino]imidazole-4-carboxamide = 5-[(5-phospho-1-deoxy-D-ribulos-1-ylimino)methylamino]-1-(5-phospho-beta-D-ribosyl)imidazole-4-carboxamide [RHEA:15469]
  Location: Cytoplasm
  Evidence for the pathway: by sequence model
Step 5 of 9: Imidazole glycerol phosphate synthase subunit HisF, gene hisF (Caul_5042), UniProt B0T798, EC 4.3.2.10
  5-[(5-phospho-1-deoxy-D-ribulos-1-ylimino)methylamino]-1-(5-phospho-beta-D-ribosyl)imidazole-4-carboxamide + L-glutamine = D-erythro-1-(imidazol-4-yl)glycerol 3-phosphate + 5-amino-1-(5-phospho-beta-D-ribosyl)imidazole-4-carboxamide + L-glutamate + H(+) [RHEA:24793]
  Location: Cytoplasm
  Evidence for the pathway: by sequence model
Step 6 of 9: Imidazoleglycerol-phosphate dehydratase, gene hisB (Caul_5045), UniProt B0T7A1, EC 4.2.1.19
  D-erythro-1-(imidazol-4-yl)glycerol 3-phosphate = 3-(imidazol-4-yl)-2-oxopropyl phosphate + H2O [RHEA:11040]
  Location: Cytoplasm
  Evidence for the pathway: by sequence model

Pathway: L-histidine biosynthesis (amino-acid biosynthesis) in Caulobacter sp. (strain K31).
